# Module M16: response to arsenic-containing substance

Organism: Corynebacterium glutamicum ATCC 13032
Source: Abasy Atlas
Method: natural decomposition of the regulatory network into locally independent modules

Genes:
- acr3: arsenite efflux pump ACR3 or related permease
- arsB2: heavy metal resistance membrane protein
- arsC1: low molecular weight phosphotyrosine protein phosphatase
- arsC2: arsenate reductase
- arsR2: hypothetical protein
- cg1704
- cg1707: low molecular weight phosphotyrosine protein phosphatase

Enriched processes: response to arsenic-containing substance (GO:0046685, q = 2.7e-05)
